Avermectin A2a aglycone (cpd08769) in ModelSEED biochemistry

formula C35H52O9, charge 0, mass 616.0; SMILES CCC(C)[C@H]1O[C@@]2(C[C@@H]3C[C@@H](C/C=C(\C)[C@@H](O)[C@@H](C)/C=C/C=C4\CO[C@@H]5[C@H](OC)C(C)=C[C@@H](C(=O)O3)[C@]45O)O2)C[C@H](O)[C@@H]1C; InChIKey LYBOOCMZYUURMK-IYDKXMBSSA-N

KEGG C11972

Formed in:
- S-Adenosyl-L-methionine + Avermectin B2a aglycone <=> S-Adenosyl-homocysteine + H+ + Avermectin A2a aglycone (rxn04337, EC 2.1.1.-)
Consumed in:
- dTDP-L-oleandrose + Avermectin A2a aglycone <=> H+ + dTDP + Avermectin A2a monosaccharide (rxn04347, EC 2.4.1.-)